Reaction: H2O + Ala-Ala-4-Nitroanilide <-> 4-Nitroaniline + Ala-Ala (SABIO-RK)

Homo sapiens: dipeptidyl-peptidase IV (EC 3.4.14.5), DPP8 (Q6V1X1). Source: Purification and characterization of human prolyl dipeptidase DPP8 in Sf9 insect cells (PMID 15039077).
  H2O + Ala-Ala-4-Nitroanilide => Ala-Ala + 4-Nitroaniline; tissue liver; rate law Michaelis-Menten; recombinant; pH 7.5, 25 °C; Km(Ala-Ala-4-Nitroanilide) 0.00142 M, kcat 0.7 s^-1, concentration(Ala-Ala-4-Nitroanilide) 0.00075 to 0.0075 M, concentration(unknown compound) 1e-08 M, kcat/Km(Ala-Ala-4-Nitroanilide) 5000 M^-1 s^-1
Lactococcus lactis subsp. cremoris: dipeptidyl-peptidase IV (EC 3.4.14.5). Source: Catalytic properties of X-prolyl dipeptidyl aminopeptidase from Lactococcus lactis subsp. cremoris nTR (PMID 1369485).
  Ala-Ala-4-Nitroanilide + H2O => 4-Nitroaniline + Ala-Ala; rate law Michaelis-Menten; pH 8, 37 °C; kcat/Km(Ala-Ala-4-Nitroanilide) 9e+04 M^-1 s^-1, Km(Ala-Ala-4-Nitroanilide) 0.00029 M, concentration(Ala-Ala-4-Nitroanilide) 5e-05 to 0.005 M, concentration(unknown compound) 0.002 M, kcat 26 s^-1